Causal activity model. Organism: Homo sapiens.

1. receptor ligand activity, enabled by POMC [PMID 8463333]
   input: MC1R [PMID 8463333]
   occurs in: extracellular region [PMID 8463333]
   part of: adenylate cyclase-activating G protein-coupled receptor signaling pathway (part of positive regulation of melanin biosynthetic process) [PMID 8463333]
   directly positively regulates (+) step 2 (MC1R melanocyte-stimulating hormone receptor activity) [PMID 8463333]

2. melanocyte-stimulating hormone receptor activity, enabled by MC1R [PMID 8463333]
   input: GNAS [PMID 8463333]
   occurs in: plasma membrane (part of melanocyte) [PMID 31097585]
   part of: adenylate cyclase-activating G protein-coupled receptor signaling pathway (part of positive regulation of melanin biosynthetic process) [PMID 8463333]
   directly positively regulates (+) step 3 (GNAS G protein activity) [PMID 8463333]

3. G protein activity, enabled by GNAS [PMID 17110384]
   occurs in: cytoplasmic side of plasma membrane [PMID 12135370]
   part of: adenylate cyclase-activating G protein-coupled receptor signaling pathway [PMID 17110384]
   directly positively regulates (+) step 6 (ADCY6 adenylate cyclase activity) [PMID 17110384]

4. G protein-coupled receptor activity, enabled by OPN3 [PMID 31380578]
   input: GNAI1 [PMID 31380578]
   occurs in: plasma membrane (part of melanocyte) [PMID 31097585]
   part of: adenylate cyclase-inhibiting G protein-coupled receptor signaling pathway (part of negative regulation of melanin biosynthetic process) [PMID 31380578]
   is constitutively upstream of step 5 (GNAI1 G protein activity) [PMID 31097585]

5. G protein activity, enabled by GNAI1 [PMID 33762731]
   occurs in: cytoplasmic side of plasma membrane [PMID 17635935]
   part of: adenylate cyclase-inhibiting G protein-coupled receptor signaling pathway [PMID 34239069]
   directly negatively regulates (-) step 6 (ADCY6 adenylate cyclase activity) [PMID 33762731]

6. adenylate cyclase activity, enabled by ADCY6 [PMID 17916776, PMID 23842570]
   output: 3',5'-cyclic AMP [PMID 17916776, PMID 23842570]
   part of: adenylate cyclase-activating G protein-coupled receptor signaling pathway [PMID 17110384]

Gene products: ADCY6, GNAI1, GNAS, MC1R, OPN3, POMC

Model: Negative regulation of MC1R receptor activity by OPN3 via G-alpha-i (inhibitory)_Melanogenesis (Human)
Replace POMC with PRO_0000024970